RHEA:41548: 8-demethyl-8-(2,3-dimethoxy-alpha-L-rhamnosyl)-tetracenomycin-C 4'-O-methyltransferase

Enzyme classification: EC 2.1.1.307, 8-demethyl-8-(2,3-dimethoxy-alpha-L-rhamnosyl)-tetracenomycin-C 4'-O-methyltransferase
Equation: 8-demethyl-8-(2,3-di-O-methyl-alpha-L-rhamnosyl)-tetracenomycin C + S-adenosyl-L-methionine = 8-demethyl-8-(2,3,4-tri-O-methyl-alpha-L-rhamnosyl)-tetracenomycin C + S-adenosyl-L-homocysteine + H(+)
Left side:
- 8-demethyl-8-(2,3-di-O-methyl-alpha-L-rhamnosyl)-tetracenomycin C [8-demethyl-8-(2,3-O-dimethyl-α-L-rhamnosyl)tetracenomycin C]: CHEBI:78286; formula C30H32O15, charge 0; SMILES COC(=O)c1c(O[C@@H]2O[C@@H](C)[C@H](O)[C@@H](OC)[C@H]2OC)cc2cc3c(c(O)c2c1C)C(=O)[C@]1(O)C(=O)C=C(OC)[C@@H](O)[C@]1(O)C3=O
- S-adenosyl-L-methionine [S-adenosyl-L-methionine zwitterion]: CHEBI:59789; formula C15H23N6O5S, charge 1; SMILES C[S+](CC[C@H]([NH3+])C(=O)[O-])C[C@H]1O[C@@H](n2cnc3c(N)ncnc32)[C@H](O)[C@@H]1O
Right side:
- 8-demethyl-8-(2,3,4-tri-O-methyl-alpha-L-rhamnosyl)-tetracenomycin C [8-demethyl-8-(2,3,4-O-trimethyl-α-L-rhamnosyl)tetracenomycin C]: CHEBI:78287; formula C31H34O15, charge 0; SMILES COC(=O)c1c(O[C@@H]2O[C@@H](C)[C@H](OC)[C@@H](OC)[C@H]2OC)cc2cc3c(c(O)c2c1C)C(=O)[C@]1(O)C(=O)C=C(OC)[C@@H](O)[C@]1(O)C3=O
- S-adenosyl-L-homocysteine [S-adenosyl-L-homocysteine zwitterion]: CHEBI:57856; formula C14H20N6O5S, charge 0; SMILES Nc1ncnc2c1ncn2[C@@H]1O[C@H](CSCC[C@H]([NH3+])C(=O)[O-])[C@@H](O)[C@H]1O
- H(+) [hydron]: CHEBI:15378; formula H, charge 1; SMILES [H+]
Reaction SMILES (left to right): COC(=O)C1=C(C)C2=C(O)/C3=C(/C=C/2C=C1O[C@@H]1O[C@@H](C)[C@H](O)[C@@H](OC)[C@H]1OC)C(=O)[C@@]1(O)[C@H](O)/C(OC)=C\C(=O)[C@@]1(O)C3=O.C[S+](CC[C@H]([NH3+])C(=O)[O-])C[C@H]1O[C@@H](N2C=NC3=C2N=CN=C3N)[C@H](O)[C@@H]1O>>COC(=O)C1=C(C)C2=C(O)/C3=C(/C=C/2C=C1O[C@@H]1O[C@@H](C)[C@H](OC)[C@@H](OC)[C@H]1OC)C(=O)[C@@]1(O)[C@H](O)/C(OC)=C\C(=O)[C@@]1(O)C3=O.NC1=NC=NC2=C1N=CN2[C@@H]1O[C@H](CSCC[C@H]([NH3+])C(=O)[O-])[C@@H](O)[C@H]1O.[H+]
Status: approved, chemically balanced.
Cross-references: MetaCyc RXN-15403

Enzymes curated in Swiss-Prot (1 proteins, 1 organisms):
- Streptomyces olivaceus: elmMIII, 8-demethyl-8-(2,3-dimethoxy-alpha-L-rhamnosyl)-tetracenomycin-C 4'-O-methyltransferase (Q9AJU0; experimental; PMID:11376004)

Literature: PMID:11376004
